PNCK (Homo sapiens): relations recorded in PhosphoSitePlus

PNCK controls phosphorylation of EIF4G3 [PMID 14507913, 22499768, 22514323, 22617229, 23186163, 23749302 and 9 more]; HSP90AA1 [PMID 21325639, 21712546, 23911959, 25814448]; HSP90AB1 [PMID 21325639, 23911959, 30992362].